# tyrocidine synthetase I
KEGG ortholog K16122
Symbol: tycA

Pathways
- Nonribosomal peptide structures (map01054)

Functional classification
- KEGG Orthology (KO) > Brite Hierarchies > Protein families: metabolism > Polyketide biosynthesis proteins
- Polyketide biosynthesis proteins > Nonribosomal peptide synthetase (NRPS) > Linear NRPS > Tyrocidine synthetase

References
- Mootz HD and Marahiel MA. The tyrocidine biosynthesis operon of Bacillus brevis: complete nucleotide sequence and biochemical characterization of functional internal adenylation domains. J Bacteriol 179:6843-50 (1997) PMID:9352938
- Luo L et al. Timing of epimerization and condensation reactions in nonribosomal peptide assembly lines: kinetic analysis of phenylalanine activating elongation modules of tyrocidine synthetase B. Biochemistry 41:9184-96 (2002) doi:10.1021/bi026047+
